Reaction class: C1c-C5a:N1a+*-*+O5a:C1a+C6a-C1a+C6a
KEGG reaction class RC00008 (atom-type changes at the reaction centre, the different atoms and the matched atoms)

## Substrate-product pairs
- Pyruvate / L-Alanine
- Pyruvate / D-Alanine

## Reactions
- L-Alanine + 2-Oxobutanoate <=> Pyruvate + (S)-2-Aminobutanoate (R10992)
- (R)-3-Amino-2-methylpropanoate + Pyruvate <=> 2-Methyl-3-oxopropanoate + L-Alanine (R02050)
- 1D-1-Guanidino-3-amino-1,3-dideoxy-scyllo-inositol + Pyruvate <=> 1D-1-Guanidino-1-deoxy-3-dehydro-scyllo-inositol + L-Alanine (R03502)
- L-Tyrosine + Pyruvate <=> 3-(4-Hydroxyphenyl)pyruvate + L-Alanine (R09254)
- L-Alanine + Glyoxylate <=> Pyruvate + Glycine (R00369)
- 4-Aminobutanoate + Pyruvate <=> Succinate semialdehyde + L-Alanine (R10178)
- 2-Aminoethylphosphonate + Pyruvate <=> Phosphonoacetaldehyde + L-Alanine (R04152)
- 5-Aminolevulinate + Pyruvate <=> 4,5-Dioxopentanoate + L-Alanine (R02271)
- L-Valine + Pyruvate <=> 3-Methyl-2-oxobutanoic acid + L-Alanine (R01215)
- D-Amino acid + Pyruvate <=> 2-Oxo acid + D-Alanine (R01344)
- 2,2-Dialkylglycine + Pyruvate <=> Dialkyl ketone + CO2 + L-Alanine (R03854)
- L-Arginine + Pyruvate <=> 5-Guanidino-2-oxopentanoate + L-Alanine (R08197)
- Pyridoxamine + Pyruvate <=> Pyridoxal + L-Alanine (R01712)
- L-Alanine + 2-Oxo acid <=> Pyruvate + L-Amino acid (R01261)
- Pyruvate + Aminomalonate <=> L-Alanine + Oxomalonate (R02970)
- L-Phenylalanine + Pyruvate <=> Phenylpyruvate + L-Alanine (R00692)
- L-Alanine + 2-Oxoglutarate <=> Pyruvate + L-Glutamate (R00258)
- L-Alanine + NAD+ + H2O <=> Pyruvate + Ammonia + NADH + H+ (R00396)
- (5-Formylfuran-3-yl)methyl phosphate + L-Alanine <=> [5-(Aminomethyl)furan-3-yl]methyl phosphate + Pyruvate (R11038)
- Putrescine + Pyruvate <=> 4-Aminobutyraldehyde + L-Alanine (R08714)
- L-Lysine + Pyruvate <=> L-2-Aminoadipate 6-semialdehyde + L-Alanine (R00453)
- L-Alanine + Oxaloacetate <=> Pyruvate + L-Aspartate (R00400)
- 3 Cadaverine + 4 Pyruvate <=> 17-Oxosparteine + 4 L-Alanine + 3 H2O (R09048)
- D-Methionine + Pyruvate <=> 4-Methylthio-2-oxobutanoic acid + L-Alanine (R03001)
- L-Alanine + 3-Oxopropanoate <=> Pyruvate + beta-Alanine (R00907)
- L-Tryptophan + Pyruvate <=> Indolepyruvate + L-Alanine (R10180)
- L-2,4-Diaminobutanoate + Pyruvate <=> L-Aspartate 4-semialdehyde + L-Alanine (R02293)
- L-Serine + Pyruvate <=> Hydroxypyruvate + L-Alanine (R00585)
- D-Alanine + 2-Oxoglutarate <=> Pyruvate + D-Glutamate (R01148)
- L-Alanine + (S)-Methylmalonate semialdehyde <=> Pyruvate + L-3-Aminoisobutanoate (R04187)
- Taurine + Pyruvate <=> Sulfoacetaldehyde + L-Alanine (R05652)
- L-Glutamine + Pyruvate <=> 2-Oxoglutaramate + L-Alanine (R00576)
- D-Alanine + H2O + Oxygen <=> Pyruvate + Ammonia + Hydrogen peroxide (R05861)
- Pyridoxamine phosphate + Pyruvate <=> Pyridoxal phosphate + D-Alanine (R01147)

## Pathways
- Alanine, aspartate and glutamate metabolism (rn00250)
- Taurine and hypotaurine metabolism (rn00430)
- D-Amino acid metabolism (rn00470)
- Carbon fixation by Calvin cycle (rn00710)
- Metabolic pathways (rn01100)
- Microbial metabolism in diverse environments (rn01120)
- Carbon metabolism (rn01200)
- 2-Oxocarboxylic acid metabolism (rn01210)
- Biosynthesis of amino acids (rn01230)

## Orthologs
- alanine dehydrogenase [EC:1.4.1.1] (K00259)
- alanine transaminase [EC:2.6.1.2] (K00814)
- beta-alanine--pyruvate transaminase [EC:2.6.1.18] (K00822)
- D-alanine transaminase [EC:2.6.1.21] (K00824)
- alanine-glyoxylate transaminase / (R)-3-amino-2-methylpropionate-pyruvate transaminase [EC:2.6.1.44 2.6.1.40] (K00827)
- alanine-glyoxylate transaminase / serine-glyoxylate transaminase / serine-pyruvate transaminase [EC:2.6.1.44 2.6.1.45 2.6.1.51] (K00830)
- valine--pyruvate aminotransferase [EC:2.6.1.66] (K00835)
- 2-aminoethylphosphonate-pyruvate transaminase [EC:2.6.1.37] (K03430)
- taurine-pyruvate aminotransferase [EC:2.6.1.77] (K03851)
- aromatic amino acid aminotransferase II [EC:2.6.1.58 2.6.1.28] (K05821)
- 2-aminoadipate transaminase [EC:2.6.1.-] (K05825)
- arginine:pyruvate transaminase [EC:2.6.1.84] (K12252)
- putrescine---pyruvate transaminase [EC:2.6.1.113] (K12256)
- serine---pyruvate transaminase [EC:2.6.1.51] (K13290)
- alanine-synthesizing transaminase [EC:2.6.1.66 2.6.1.2] (K14260)
- glutamate--glyoxylate aminotransferase [EC:2.6.1.4 2.6.1.2 2.6.1.44] (K14272)
- 4-aminobutyrate---pyruvate transaminase [EC:2.6.1.96] (K16871)
- L-tryptophan---pyruvate aminotransferase [EC:2.6.1.99] (K16903)
- pyridoxamine---pyruvate transaminase [EC:2.6.1.30] (K18608)
- alanine dehydrogenase [EC:1.4.1.1] (K19244)
- (5-formylfuran-3-yl)methyl phosphate transaminase [EC:2.6.1.108] (K19793)
- glyoxylate aminotransferase [EC:2.6.1.-] (K28204)
